JAK-STAT signaling pathway
Current and Future molecular mechanism in Inflammation and Arthritis. Vikash Sharma, et al. J Pharmacopuncture. 2020 Jun 30;23(2):54-61. PMC7338710, F3

JAK-STAT signaling pathway. In mammals, the JAK/STAT pathway is the principal signaling mechanism for a wide array of cytokines and growth factors. Upon ligand binding, Jak associated with cytokine receptors undergo transphosphorylation and mediate phosphorylation of specific tyrosine residues on the cytokine receptor. Binding of cytokines to the receptors induces dimerization of these receptors and causes the phosphorylation of JAKs and STATs. Activation of STAT causes dimerization. These dimers serve as a transcription factor and causes transcription of Matrix Metallopeptidase 13(MMP-13). The JAK/STAT signal transduction pathway is utilized by many cytokines and growth factors that regulate gene expression and cellular activation, proliferation, and differentiation.
